Phototropic Response in Hypocotyls of Arabidopsis Seedlings
RPT2. Tatsuya Sakai, et al. Plant Cell. 2000 Feb;12(2):225-236. PMC139760, F8

Models of the Signaling Pathways of the Phototropic Response in Hypocotyls of Arabidopsis Seedlings.The pathway marked by an asterisk indicates the inhibitory effect of NPH1 to the RPT2-independent pathway by adaptation or unknown mechanisms at high fluence rates. See the text for more details.

Automatic matches of the figure's words to Homo sapiens gene names (unchecked): TNFSF14, NPHP1, NXPH1, NXPH3, NPHP3, PSMC1
